GDP-glucose biosynthesis

5 reactions in ModelSEED biochemistry, ordered through shared intermediates.

1. ATP:D-glucose 6-phosphotransferase (rxn00216): ATP + D-Glucose <=> ADP + H+ + D-glucose-6-phosphate. EC 2.7.1.1, 2.7.1.2; dG'0 -3.3 +/- 0.3 kcal/mol (openTECR)
2. alpha-D-Glucose 1-phosphate 1,6-phosphomutase (rxn00704): Glucose-1-phosphate <=> D-glucose-6-phosphate. EC 5.4.2.2, 5.4.2.5; dG'0 -1.7 +/- 0.6 kcal/mol (openTECR)
3. GTP:alpha-D-glucose-1-phosphate guanylyltransferase (rxn00700): GTP + H+ + Glucose-1-phosphate <=> PPi + GDP-glucose. EC 2.7.7.34; dG'0 0.1 +/- 1.0 kcal/mol (openTECR)
4. ATP:beta-D-glucose 6-phosphotransferase (rxn01169): ATP + beta-D-Glucose <=> ADP + H+ + beta-D-Glucose 6-phosphate. EC 2.7.1.1, 2.7.1.2; dG'0 -3.3 +/- 0.3 kcal/mol (openTECR)
5. phosphoglucose mutase (rxn20583): Glucose-1-phosphate <=> alpha-D-Glucose 6-phosphate. EC 5.4.2.2; dG'0 -1.7 +/- 0.6 kcal/mol (openTECR)

Classes: GDP-sugar Biosynthesis; Sugar Nucleotide Biosynthesis; Sugar Biosynthesis; Carbohydrate Biosynthesis